Reaction catalysed:
- 4-aminobutanal + NAD(+) + H2O = 4-aminobutanoate + NADH + 2 H(+)
Rhea reactions: 4-aminobutanal + NAD(+) + H2O = 4-aminobutanoate + NADH + 2 H(+) (RHEA:19105)
Pathways recorded on its proteins:
- Amine and polyamine degradation; putrescine degradation; 4-aminobutanoate from 4-aminobutanal (38)
- Amino-acid degradation (37)
- Amine and polyamine biosynthesis; betaine biosynthesis via choline pathway; betaine from betaine aldehyde (12)
- Cofactor metabolism; retinol metabolism (10)
- Alcohol metabolism; ethanol degradation; acetate from ethanol (8)
- Amine and polyamine biosynthesis; carnitine biosynthesis (6)
- Amine and polyamine degradation; putrescine degradation; 4-aminobutanoate from putrescine (1)

Swiss-Prot proteins (74 in 55 organisms):
- Arabidopsis thaliana (Mouse-ear cress): ALDH10A8 (Q9S795), ALDH10A9 (Q9STS1)
- Bos taurus (Bovine): ALDH1A1 (P48644), ALDH9A1 (Q2KJH9), ALDH2 (P20000)
- Citrobacter koseri (strain ATCC BAA-895 / CDC 4225-83 / SGSC4696): patD (A8AGJ9)
- Enterobacter sp. (strain 638): patD (A4WAR9)
- Equus caballus (Horse): ALDH1A1 (P15437), ALDH2 (P12762)
- Escherichia coli (strain 55989 / EAEC): patD (B7L6F9)
- Escherichia coli (strain ATCC 8739 / DSM 1576 / NBRC 3972 / NCIMB 8545 / WDCM 00012 / Crooks): patD (B1IS15)
- Escherichia coli (strain K12 / DH10B): patD (B1XDF5)
- Escherichia coli (strain K12 / MC4100 / BW2952): patD (C4ZVI3)
- Escherichia coli (strain K12): patD (P77674), puuC (P23883)
- Escherichia coli (strain SE11): patD (B6IAI9)
- Escherichia coli (strain SMS-3-5 / SECEC): patD (B1LFH3)
- Escherichia coli (strain UTI89 / UPEC): patD (Q1RBX3)
- Escherichia coli O127:H6 (strain E2348/69 / EPEC): patD (B7URJ0)
- Escherichia coli O139:H28 (strain E24377A / ETEC): patD (A7ZLN7)
- Escherichia coli O157:H7: patD (Q8X9W5)
- Escherichia coli O157:H7 (strain EC4115 / EHEC): patD (B5Z0W0)
- Escherichia coli O17:K52:H18 (strain UMN026 / ExPEC): patD (B7N4K1)
- Escherichia coli O1:K1 / APEC: patD (A1AB46)
- Escherichia coli O45:K1 (strain S88 / ExPEC): patD (B7MMS8)
- Escherichia coli O6:H1 (strain CFT073 / ATCC 700928 / UPEC): patD (Q8FHK7)
- Escherichia coli O6:K15:H31 (strain 536 / UPEC): patD (Q0THX6)
- Escherichia coli O8 (strain IAI1): patD (B7LZ33)
- Escherichia coli O81 (strain ED1a): patD (B7MUN0)
- Escherichia coli O9:H4 (strain HS): patD (A8A002)
- Escherichia fergusonii (strain ATCC 35469 / DSM 13698 / CCUG 18766 / IAM 14443 / JCM 21226 / LMG 7866 / NBRC 102419 / NCTC 12128 / CDC 0568-73): patD (B7LR95)
- Gallus gallus (Chicken): ALDH1A1 (P27463)
- Homo sapiens (Human): ALDH1A1 (P00352), ALDH9A1 (P49189), ALDH2 (P05091)
- Macaca fascicularis (Crab-eating macaque) (Cynomolgus monkey): ALDH1A1 (Q8HYE4)
- Malus domestica (Apple) (Pyrus malus): AMADH1 (A0A0E3T552), AMADH2 (A0A0E3T3B5)
- Mesocricetus auratus (Golden hamster): ALDH1A1 (P86886), ALDH2 (P81178)
- Mus musculus (Mouse): Aldh1a1 (P24549), Aldh9a1 (Q9JLJ2), Aldh2 (P47738)
- Oryctolagus cuniculus (Rabbit): ALDH1A1 (Q8MI17)
- Ovis aries (Sheep): ALDH1A1 (P51977)
- Pectobacterium atrosepticum (strain SCRI 1043 / ATCC BAA-672) (Erwinia carotovora subsp. atroseptica): patD (Q6D6Y7)
- Pectobacterium carotovorum subsp. carotovorum (strain PC1): patD (C6DD82)
- Pisum sativum (Garden pea) (Lathyrus oleraceus): AMADH1 (Q8VWZ1), AMADH2 (Q93YB2)
- Pongo abelii (Sumatran orangutan) (Pongo pygmaeus abelii): ALDH9A1 (Q5R8A4), ALDH2 (Q5RF00)
- Rattus norvegicus (Rat): Aldh1a1 (P51647), Aldh9a1 (Q9JLJ3), Aldh2 (P11884)
- Salmonella arizonae (strain ATCC BAA-731 / CDC346-86 / RSK2980): patD (A9MQY3)
- Salmonella choleraesuis (strain SC-B67): patD (Q57P61)
- Salmonella paratyphi A (strain ATCC 9150 / SARB42): patD (Q5PHV8)
- Salmonella paratyphi B (strain ATCC BAA-1250 / SPB7): patD (A9MYQ4)
- Salmonella paratyphi C (strain RKS4594): patD (C0Q4N4)
- Salmonella typhi: patD (Q8Z747)
- Salmonella typhimurium (strain LT2 / SGSC1412 / ATCC 700720): patD (Q8ZPC9)
- Serratia proteamaculans (strain 568): patD (A8GHZ8)
- Shigella dysenteriae serotype 1 (strain Sd197): patD (Q32FQ5)
- Shigella flexneri: patD (Q83R90)
- Shigella flexneri serotype 5b (strain 8401): patD (Q0T431)
- Shigella sonnei (strain Ss046): patD (Q3Z1H6)
- Solanum lycopersicum (Tomato) (Lycopersicon esculentum): AMADH1 (Q56R04), AMADH2 (B6ECN9)
- Spinacia oleracea (Spinach): BADH (P17202)
- Sus scrofa (Pig): ALDH9A1 (Q29228), ALDH2 (Q2XQV4)
- Zea mays (Maize): AMADH2 (C6KEM4), AMADH1A (C0P9J6), AMADH1B (G5DDC2)

This is EC 1.2.1.19, aminobutyraldehyde dehydrogenase.
Other names: 1-pyrroline dehydrogenase; 4-aminobutanal dehydrogenase; ABALDH; gamma-guanidinobutyraldehyde dehydrogenase
Class: Oxidoreductases (EC 1.-.-.-) > Acting on the aldehyde or oxo group of donors (EC 1.2.-.-) > With NAD(+) or NADP(+) as acceptor (EC 1.2.1.-)
Comments:
- The enzyme from some species exhibits broad substrate specificity and has a marked preference for straight-chain aldehydes (up to 7 carbon atoms) as substrates.
- The plant enzyme also acts on 4-guanidinobutanal (cf. EC 1.2.1.54).
- As 1-pyrroline and 4-aminobutanal are in equilibrium and can be interconverted spontaneously, 1-pyrroline may act as the starting substrate.
- Formerly EC 1.5.1.35.
